RHEA:64512: (3E,5E,7S)-5,7-dimethyl-2-oxonona-3,5-dienyl-[ACP] + 4 malonyl-CoA + AH2 + S-adenosyl-L-methionine + 3 H(+) = 6-[(3E,5E,7S)-5,7-dimethyl-2-oxonona-3,5-dienyl]-2,4-dihydroxy-3-methylbenzaldehyde + holo-[ACP] + A + S-adenosyl-L-homocysteine + 4 CO2 + 4 CoA + H2O

Left side:
- (3E,5E,7S)-5,7-dimethyl-2-oxonona-3,5-dienyl-[ACP]: GENERIC:16614; reactive part O-{S-[(2E,4E,6S)-4,6-dimethylocta-2,4-dienyl]pantetheine-4'-phosphoryl}serine residue (CHEBI:155871)
- AH2 [hydrogen donor]: CHEBI:17499; formula H2R, charge 0; SMILES [H]*[H]
- S-adenosyl-L-methionine [S-adenosyl-L-methionine zwitterion]: CHEBI:59789; formula C15H23N6O5S, charge 1; SMILES C[S+](CC[C@H]([NH3+])C(=O)[O-])C[C@H]1O[C@@H](n2cnc3c(N)ncnc32)[C@H](O)[C@@H]1O
- 4 x malonyl-CoA [malonyl-CoA(5−)]: CHEBI:57384; formula C24H33N7O19P3S, charge -5; SMILES CC(C)(COP(=O)([O-])OP(=O)([O-])OC[C@H]1O[C@@H](n2cnc3c(N)ncnc32)[C@H](O)[C@@H]1OP(=O)([O-])[O-])[C@@H](O)C(=O)NCCC(=O)NCCSC(=O)CC(=O)[O-]
- 3 x H(+) [hydron]: CHEBI:15378; formula H, charge 1; SMILES [H+]
Right side:
- 6-[(3E,5E,7S)-5,7-dimethyl-2-oxonona-3,5-dienyl]-2,4-dihydroxy-3-methylbenzaldehyde: CHEBI:155861; formula C19H24O4, charge 0; SMILES CC[C@H](C)/C=C(C)/C=C/C(=O)Cc1cc(O)c(C)c(O)c1C=O
- holo-[ACP]: GENERIC:9685; reactive part O-(pantetheine-4'-phosphoryl)-L-serine residue (CHEBI:64479)
- A [hydrogen acceptor]: CHEBI:13193; formula R, charge 0; SMILES *
- S-adenosyl-L-homocysteine [S-adenosyl-L-homocysteine zwitterion]: CHEBI:57856; formula C14H20N6O5S, charge 0; SMILES Nc1ncnc2c1ncn2[C@@H]1O[C@H](CSCC[C@H]([NH3+])C(=O)[O-])[C@@H](O)[C@H]1O
- H2O [water]: CHEBI:15377; formula H2O, charge 0; SMILES O
- 4 x CO2 [carbon dioxide]: CHEBI:16526; formula CO2, charge 0; SMILES O=C=O
- 4 x CoA [coenzyme A(4−)]: CHEBI:57287; formula C21H32N7O16P3S, charge -4; SMILES CC(C)(COP(=O)([O-])OP(=O)([O-])OC[C@H]1O[C@@H](n2cnc3c(N)ncnc32)[C@H](O)[C@@H]1OP(=O)([O-])[O-])[C@@H](O)C(=O)NCCC(=O)NCCS
Reaction SMILES (left to right): *N[C@@H](COP(=O)([O-])OCC(C)(C)[C@@H](O)C(=O)NCCC(=O)NCCSC(=O)/C=C/C(C)=C/[C@@H](C)CC)C(*)=O.CC(C)(COP(=O)([O-])OP(=O)([O-])OC[C@H]1O[C@@H](N2C=NC3=C2N=CN=C3N)[C@H](O)[C@@H]1OP(=O)([O-])[O-])[C@@H](O)C(=O)NCCC(=O)NCCSC(=O)CC(=O)[O-].CC(C)(COP(=O)([O-])OP(=O)([O-])OC[C@H]1O[C@@H](N2C=NC3=C2N=CN=C3N)[C@H](O)[C@@H]1OP(=O)([O-])[O-])[C@@H](O)C(=O)NCCC(=O)NCCSC(=O)CC(=O)[O-].CC(C)(COP(=O)([O-])OP(=O)([O-])OC[C@H]1O[C@@H](N2C=NC3=C2N=CN=C3N)[C@H](O)[C@@H]1OP(=O)([O-])[O-])[C@@H](O)C(=O)NCCC(=O)NCCSC(=O)CC(=O)[O-].CC(C)(COP(=O)([O-])OP(=O)([O-])OC[C@H]1O[C@@H](N2C=NC3=C2N=CN=C3N)[C@H](O)[C@@H]1OP(=O)([O-])[O-])[C@@H](O)C(=O)NCCC(=O)NCCSC(=O)CC(=O)[O-].[H]*[H].C[S+](CC[C@H]([NH3+])C(=O)[O-])C[C@H]1O[C@@H](N2C=NC3=C2N=CN=C3N)[C@H](O)[C@@H]1O.[H+].[H+].[H+]>>CC[C@H](C)/C=C(C)/C=C/C(=O)CC1=CC(O)=C(C)C(O)=C1C=O.*N[C@@H](COP(=O)([O-])OCC(C)(C)[C@@H](O)C(=O)NCCC(=O)NCCS)C(*)=O.*.NC1=NC=NC2=C1N=CN2[C@@H]1O[C@H](CSCC[C@H]([NH3+])C(=O)[O-])[C@@H](O)[C@H]1O.O=C=O.O=C=O.O=C=O.O=C=O.CC(C)(COP(=O)([O-])OP(=O)([O-])OC[C@H]1O[C@@H](N2C=NC3=C2N=CN=C3N)[C@H](O)[C@@H]1OP(=O)([O-])[O-])[C@@H](O)C(=O)NCCC(=O)NCCS.CC(C)(COP(=O)([O-])OP(=O)([O-])OC[C@H]1O[C@@H](N2C=NC3=C2N=CN=C3N)[C@H](O)[C@@H]1OP(=O)([O-])[O-])[C@@H](O)C(=O)NCCC(=O)NCCS.CC(C)(COP(=O)([O-])OP(=O)([O-])OC[C@H]1O[C@@H](N2C=NC3=C2N=CN=C3N)[C@H](O)[C@@H]1OP(=O)([O-])[O-])[C@@H](O)C(=O)NCCC(=O)NCCS.CC(C)(COP(=O)([O-])OP(=O)([O-])OC[C@H]1O[C@@H](N2C=NC3=C2N=CN=C3N)[C@H](O)[C@@H]1OP(=O)([O-])[O-])[C@@H](O)C(=O)NCCC(=O)NCCS.[H]O[H]
Status: approved, chemically balanced.

Enzymes curated in Swiss-Prot (1 proteins, 1 organisms):
- Aspergillus nidulans (strain FGSC A4 / ATCC 38163 / CBS 112.46 / NRRL 194 / M139) (Emericella nidulans): afoE, Iterative polyketide synthase afoE (Q5BEJ6; physiological direction left-to-right; experimental; PMID:22510154)

Literature: PMID:22510154, PMID:19199437
